ABC-type capsular-polysaccharide transporter
EC 7.6.2.12
Class: Translocases > Catalysing the translocation of other compounds > Linked to the hydrolysis of a nucleoside triphosphate
Systematic name: ATP phosphohydrolase (ABC-type, capsular-polysaccharide-exporting)
Also called: capsular-polysaccharide-transporting ATPase

## Reaction
- ATP + H2O + capsular polysaccharide-[capsular polysaccharide-binding protein][side 1] = ADP + phosphate + capsular polysaccharide[side 2] + [capsular polysaccharide-binding protein][side 1]

## Substrates
- ATP; H2O; capsular polysaccharide-[capsular polysaccharide-binding protein][side 1]

## Products
- ADP; phosphate; capsular polysaccharide[side 2]; [capsular polysaccharide-binding protein][side 1]

## Comment
- ATP-binding cassette (ABC) type transporter, characterized by the presence of two similar ATP-binding domains. Does not undergo phosphorylation during the transport process. An enzyme that exports capsular polysaccharide in Gram-negative bacteria.

## Orthologs
- capsular polysaccharide transport system ATP-binding protein (kpsT, K09689)
- Vi polysaccharide transport system ATP-binding protein (vexC, K22923)

## History
- EC 7.6.2.12 created 2000 as EC 3.6.3.38, transferred 2018 to EC 7.6.2.12

## References
- Fath MJ and Kolter R. ABC transporters: bacterial exporters. Microbiol Rev 57:995-1017 (1993) PMID:8302219
- Paulsen IT et al. Computer-based analyses of the protein constituents of transport systems catalysing export of complex carbohydrates in bacteria. Microbiology 143 ( Pt 8):2685-99 (1997) PMID:9274022
- Pigeon RP and Silver RP. Analysis of the G93E mutant allele of KpsM, the membrane component of an ABC transporter involved in polysialic acid translocation in Escherichia coli K1. FEMS Microbiol Lett 156:217-22 (1997) PMID:9513268
- Saier MH Jr. Molecular phylogeny as a basis for the classification of transport proteins from bacteria, archaea and eukarya. Adv Microb Physiol 40:81-136 (1998) PMID:9889977
- Griffiths JK and Sansom CE. In: The Transporter Factsbook. San Diego: Academic Press; 1998.
